Possible Homo sapiens genes, matched automatically to the figure's text: HIF1A, MYD88, SMAD2, SMAD3, IRAK1, RHOA, SMAD7, SMURF2, TAB2, TAB3, CYLD, SMAD4

Caption: Triggers and pathogenesis for pathological scar formation. Upper figure: the dominant triggers for pathological scar formation are immune dysregulation, mechanical tension, and hypoxia. Lower figure: the mainstream pathways driving pathological scar formation include the TGF-β, NF-κB, HIF1α, and YAP/TAZ signaling pathways. Abbreviations: TGF-β, transforming growth factor beta; NF-κB, nuclear factor-kappaB; HIF1α, hypoxia-inducible factor-1alpha; YAP, YES-associated protein; TAZ, transcriptional coactivator with PDZ-binding motif
Paper: Precision exosome engineering for enhanced wound healing and scar revision. Chuanqi Liu, et al. J Transl Med. 2025;23(NA). PMC12103044, F4
Pathway figure: Triggers and pathogenesis for pathological scar formation
